MNXR186317: fatty-acid O-methyltransferase

Reaction: S-adenosyl-L-homocysteine (MNXM1102167) + a fatty acid methyl ester (MNXM11547) = S-adenosyl-L-methionine (MNXM1363767) + Fatty-Acids (MNXM728578)
Not balanced or not checked.
Compounds:
- S-adenosyl-L-homocysteine (MNXM1102167; chebi:57856), C14H20N6O5S, charge 0, SMILES NC1=NC=NC2=C1N=CN2[C@@H]1O[C@H](CSCC[C@H]([NH3+])C(=O)[O-])[C@@H](O)[C@H]1O
- a fatty acid methyl ester (MNXM11547; chebi:4986), C2H3O2*, charge 0, SMILES [*]C(=O)OC
- S-adenosyl-L-methionine (MNXM1363767; chebi:59789), C15H23N6O5S, charge 1, SMILES C[S+](CC[C@H]([NH3+])C(=O)[O-])C[C@H]1O[C@@H](N2C=NC3=C2N=CN=C3N)[C@H](O)[C@@H]1O
- Fatty-Acids (MNXM728578; seedM:cpd27058), CHO2*, charge 0, SMILES [*]C(=O)O[H]
EC numbers: 2.1.1.15 (fatty-acid O-methyltransferase)

The same reaction in each source database:
- ModelSEED rxn45464: S-Adenosyl-L-methionine + Fatty-Acids = S-Adenosyl-homocysteine + Fatty acid methyl ester
